Data on one enzyme class from the literature (BRENDA) (part 3 of 3)
Natural substrates and products in Alicycliphilus denitrificans: chlorite -> chloride + O2 (product: reaction provides oxygen for aerobic benzene biodegradation) [Weelink 2008]
Specific activity in Alicycliphilus denitrificans: 5.7 µmol/min/mg (benzene and chlorate, 30°C, oxygen production measured with Clark-type oxygen electrode) [Weelink 2008]; 22 µmol/min/mg (acetate and chlorate, 30°C, oxygen production measured with Clark-type oxygen electrode) [Weelink 2008]
Purification in Alicycliphilus denitrificans: centrifuged cell extract, cells grown in AW-1-sulfate medium with benzene and chlorate or benzene and oxygen [Weelink 2008]
Application in Alicycliphilus denitrificans: biotechnology (degradation of benzene from anoxic polluted soil with chlorate) [Weelink 2008]
Natural substrates and products in Azospira oryzae GR-1: chlorite -> chloride + O2 [Van Ginkel 1996]; chlorite -> chloride + O2 (catalytic mechanism via ferryl species and ClO--anion) [de Geus 2009]
Substrates and products in Azospira oryzae GR-1: chlorite -> chloride + O2 [Hagedoorn 2002]; chlorite => chloride + O2 [de Geus 2008]
Substrates and products in Dechlorosoma sp.: chlorite -> chloride + O2 [Xu 2003]
Specific activity in Dechlorosoma sp.: measurement of chlorite dismutase activity by a chloride-specific electrode and ion chromatography via chloride production [Xu 2003]
pH optimum in Dechlorosoma sp.: 6 (strain KJ) [Xu 2003]
pH range in Dechlorosoma sp.: 4.7-7 (pH 4.8: 45% of maximal activity, pH 7.0: 45% of maximal activity, strain KJ) [Xu 2003]
Substrates and products in Alicycliphilus sp.: chlorite => chloride + O2 [Weelink 2008]
Specific activity in Alicycliphilus sp.: 5.7 µmol/min/mg (benzene- and chlorate grown cells) [Weelink 2008]; 22 µmol/min/mg (cells grown on acetate and chlorate) [Weelink 2008]
Natural substrates and products in Brucella anthropi: chloride + O2 -> chlorite [Chen 2019]
Expression in Brucella anthropi: down-regulated (enzyme activity in anaerobically grown cells is 2times lower than that in cells grown aerobically) [Chen 2019]
Source tissue in Brucella anthropi: culture condition:O2-grown cell [Chen 2019]
Substrates and products in Haloferax volcanii: PitA possesses both chlorite dismutase-related (N-terminus) and antibiotic biosynthesis monooxygenase-related (C-terminus) activities [Bab-Dinitz 2006]
Purification in Haloferax volcanii: Co2+ chelating resin column chromatography [Bab-Dinitz 2006]
Natural substrates and products in Staphylococcus aureus COL: chlorite -> chloride + O2 [Mayfield 2013]; although its sequence is highly similar to functional chlorite dismutases, the HemQ protein has no steady state reactivity with chlorite, very modest reactivity with H2O2 or peracetic acid, and no observable transient intermediates [Mayfield 2013]
Substrates and products in Staphylococcus aureus COL: HemQ uses heme or porphyrin-like organic molecules as substrates. At pH 6.8, the enzyme exhibits relatively weak peroxidase activity with the reductant 2,2'-azino-bis[3-ethylbenzthiazoline-6-sulfonic acid], kinetics, overview [Mayfield 2013]
Substrates and products in Dechloromonas sp.: chlorite -> chloride + O2 [Shrout 2005]
Natural substrates and products in Stutzerimonas chloritidismutans AW-1 / DSM 13592: chlorite -> chloride + O2 (product: degradation of n-alkane or intermediates + chlorate) [Mehboob 2009a]; chlorite -> chloride + O2 (product: water is not involved in the O2-building reaction (no inclusion of 18O-isotope from labeled water)) [Mehboob 2009b]
Natural substrates and products in Klebsiella pneumoniae MGH 78578: chloride + O2 -> chlorite [Geeraerts 2018]
Substrates and products in Klebsiella pneumoniae MGH 78578: chlorite -> chloride + O2 [Celis 2015]
Substrates and products in Dechlorosoma sp. KJ / ATCC BAA-592: chlorite -> chloride + O2 [Xu 2003]
Substrates and products in Haloferax volcanii WR341: PitA possesses both chlorite dismutase-related (N-terminus) and antibiotic biosynthesis monooxygenase-related (C-terminus) activities [Bab-Dinitz 2006]
Natural substrates and products in Alicycliphilus denitrificans BC: chlorite -> chloride + O2 (product: reaction provides oxygen for aerobic benzene biodegradation) [Weelink 2008]
Natural substrates and products in Azospira oryzae PS: chloride + O2 -> chlorite [Mobilia 2017]
Natural substrates and products in Brucella anthropi XM-1: chloride + O2 -> chlorite [Chen 2019]

Natural substrates and products in Stutzerimonas chloritidismutans AW-1(T): chlorite -> chloride + O2 (product: degradation of n-alkane or intermediates + chlorate) [Mehboob 2009a]

Enzyme: EC 1.13.11.49: chlorite O2-lyase.
Protein in Alicycliphilus denitrificans: studied in [Weelink 2008]
Names used in Alicycliphilus denitrificans: chlorite dismutase [Weelink 2008]; CLD [Weelink 2008]
Protein in Azospira oryzae GR-1: studied in [Van Ginkel 1996, Hagedoorn 2002, de Geus 2008]; E2DI02 [de Geus 2009]
Protein in Dechlorosoma sp.: and strain JM, strain HZ, strain PDX. High activity in anaerobically grown bacteria, very low activity in aerobically grown bacteria [Xu 2003]
Names used in Dechlorosoma sp.: chlorite dismutase [Xu 2003]
Protein in Alicycliphilus sp.: studied in [Weelink 2008]
Names used in Alicycliphilus sp.: chlorite dismutase (involved in chlorate metabolism) [Weelink 2008]; CLD [Weelink 2008]
Protein in Brucella anthropi: studied in [Chen 2019]
Names used in Brucella anthropi: chlorite dismutase [Chen 2019]; CLD [Chen 2019]
Protein in Haloferax volcanii: strai WR341 [Bab-Dinitz 2006]
Names used in Haloferax volcanii: Pfam chlorite dismutase (N-terminus of PitA) [Bab-Dinitz 2006]; PitA [Bab-Dinitz 2006]
Protein in Staphylococcus aureus COL: gene hemQ [Mayfield 2013]
Protein in Dechloromonas sp.: strains JDS5 and JDS6 [Shrout 2005]
Names used in Dechloromonas sp.: chlorite dismutase [Shrout 2005]
Protein in Stutzerimonas chloritidismutans AW-1 / DSM 13592: studied in [Mehboob 2009a, Mehboob 2009b]
Protein in Klebsiella pneumoniae MGH 78578: studied in [Celis 2015, Geeraerts 2017, Geeraerts 2018]
Protein in Dechlorosoma sp. KJ / ATCC BAA-592: and strain JM, strain HZ, strain PDX. High activity in anaerobically grown bacteria, very low activity in aerobically grown bacteria [Xu 2003]
Protein in Haloferax volcanii WR341: strai WR341 [Bab-Dinitz 2006]
Protein in Alicycliphilus denitrificans BC: studied in [Weelink 2008]
Protein in Azospira oryzae PS: studied in [Mobilia 2017]
Protein in Brucella anthropi XM-1: studied in [Chen 2019]

References:
[Van Ginkel 1996] Van Ginkel, C.G.; Rikken, G.B.; Kron, A.G.M.; Kengen, S.W.M. Purification and characterization of chlorite dismutase: a novel oxygen-generating enzyme (1996), Arch. Microbiol., 166, 321-326.
[Hagedoorn 2002] Hagedoorn, P.L.; De Geus, D.C.; Hagen, W.R. Spectroscopic characterization and ligand-binding properties of chlorite dismutase from the chlorate respiring bacterial strain GR-1 (2002), Eur. J. Biochem., 269, 4905-4911.
[Xu 2003] Xu, J.; Logan, B.E. Measurement of chlorite dismutase activities in perchlorate respiring bacteria (2003), J. Microbiol. Methods, 54, 239-247.
[Shrout 2005] Shrout, J.D.; Scheetz, T.E.; Casavant, T.L.; Parkin, G.F. Isolation and characterization of autotrophic, hydrogen-utilizing, perchlorate-reducing bacteria (2005), Appl. Microbiol. Biotechnol., 67, 261-268.
[Bab-Dinitz 2006] Bab-Dinitz, E.; Shmuely, H.; Maupin-Furlow, J.; Eichler, J.; Shaanan, B. Haloferax volcanii PitA: an example of functional interaction between the Pfam chlorite dismutase and antibiotic biosynthesis monooxygenase families? (2006), Bioinformatics, 22, 671-675.
[de Geus 2008] de Geus, D.C.; Thomassen, E.A.; van der Feltz, C.L.; Abrahams, J.P. Cloning, expression, purification, crystallization and preliminary X-ray diffraction analysis of chlorite dismutase: a detoxifying enzyme producing molecular oxygen (2008), Acta Crystallogr. Sect. F, 64, 730-732.
[Weelink 2008] Weelink, S.A.; Tan, N.C.; ten Broeke, H.; van den Kieboom, C.; van Doesburg, W.; Langenhoff, A.A.; Gerritse, J.; Junca, H.; Stams, A.J. Isolation and characterization of Alicycliphilus denitrificans strain BC, which grows on benzene with chlorate as the electron acceptor (2008), Appl. Environ. Microbiol., 74, 6672-6681.
[Mehboob 2009a] Mehboob, F.; Junca, H.; Schraa, G.; Stams, A.J. Growth of Pseudomonas chloritidismutans AW-1(T) on n-alkanes with chlorate as electron acceptor (2009), Appl. Microbiol. Biotechnol., 83, 739-747.
[Mehboob 2009b] Mehboob, F.; Wolterink, A.F.; Vermeulen, A.J.; Jiang, B.; Hagedoorn, P.L.; Stams, A.J.; Kengen, S.W. Purification and characterization of a chlorite dismutase from Pseudomonas chloritidismutans (2009), FEMS Microbiol. Lett., 293, 115-121.
[de Geus 2009] de Geus, D.C.; Thomassen, E.A.; Hagedoorn, P.L.; Pannu, N.S.; van Duijn, E.; Abrahamass spectrometry, J.P. Crystal structure of chlorite dismutase, a detoxifying enzyme producing molecular oxygen (2009), J. Mol. Biol., 387, 192-206.
[Mayfield 2013] Mayfield, J.A.; Hammer, N.D.; Kurker, R.C.; Chen, T.K.; Ojha, S.; Skaar, E.P.; DuBois, J.L. The chlorite dismutase (HemQ) from Staphylococcus aureus has a redox-sensitive heme and is associated with the small colony variant phenotype (2013), J. Biol. Chem., 288, 23488-23504.
[Celis 2015] Celis, A.I.; Geeraerts, Z.; Ngmenterebo, D.; Machovina, M.M.; Kurker, R.C.; Rajakumar, K.; Ivancich, A.; Rodgers, K.R.; Lukat-Rodgers, G.S.; DuBois, J.L. A dimeric chlorite dismutase exhibits O2-generating activity and acts as a chlorite antioxidant in Klebsiella pneumoniae MGH 78578 (2015), Biochemistry, 54, 434-446 .
[Geeraerts 2017] Geeraerts, Z.; Rodgers, K.R.; DuBois, J.L.; Lukat-Rodgers, G.S. Active sites of O2-evolving chlorite dismutases probed by halides and hydroxides and new iron-ligand vibrational correlations (2017), Biochemistry, 56, 4509-4524 .
[Geeraerts 2018] Geeraerts, Z.; Celis, A.I.; Mayfield, J.A.; Lorenz, M.; Rodgers, K.R.; DuBois, J.L.; Lukat-Rodgers, G.S. Distinguishing active site characteristics of chlorite dismutases with their cyanide complexes (2018), Biochemistry, 57, 1501-1516 .
[Mobilia 2017] Mobilia, K.C.; Hutchison, J.M.; Zilles, J.L. Characterizing isozymes of chlorite dismutase for water treatment (2017), Front. Microbiol., 8, 2423 .
[Chen 2019] Chen, H.W.; Xu, M.; Ma, X.W.; Tong, Z.H.; Liu, D.F. Isolation and characterization of a chlorate-reducing bacterium Ochrobactrum anthropi XM-1 (2019), J. Hazard. Mater., 380, 120873 .